MNXR172339: meprin A

Reaction: Ser-Pro-Npa-Arg (MNXM1099798) + 2ABz-Arg-Pro-Gly (MNXM1099799) + L-lysine (MNXM1364268) = 2ABz-Arg-Pro-Gly-Lys-Ser-Pro-Npa-Arg (MNXM1099800) + H2O (WATER)
Not balanced or not checked.
Compounds:
- Ser-Pro-Npa-Arg (MNXM1099798; sabiorkM:30305)
- 2ABz-Arg-Pro-Gly (MNXM1099799; sabiorkM:30306)
- L-lysine (MNXM1364268; chebi:32551), C6H15N2O2, charge 1, SMILES [NH3+]CCCC[C@H]([NH3+])C(=O)[O-]
- 2ABz-Arg-Pro-Gly-Lys-Ser-Pro-Npa-Arg (MNXM1099800; sabiorkM:30307)
- H2O (WATER; mnx:WATER), H2O, charge 0, SMILES [H]O[H]
EC numbers: 3.4.24.18 (meprin A)

The same reaction in each source database:
- SABIO-RK 14480: H2O + 2ABz-Arg-Pro-Gly-Lys-Ser-Pro-Npa-Arg = L-Lysine + Ser-Pro-Npa-Arg + 2ABz-Arg-Pro-Gly
